MNXR143792: 2-demethylmenaquinone methyltransferase

Reaction: S-adenosyl-L-homocysteine + a menaquinone = a 2-demethylmenaquinone + S-adenosyl-L-methionine
Not balanced or not checked.
Compounds:
- S-adenosyl-L-homocysteine (MNXM1102167; chebi:57856), C14H20N6O5S, charge 0, SMILES NC1=NC=NC2=C1N=CN2[C@@H]1O[C@H](CSCC[C@H]([NH3+])C(=O)[O-])[C@@H](O)[C@H]1O
- a menaquinone (MNXM732747; metacycM:Menaquinones), C16H15O2*, charge 0, SMILES [*]C/C(C)=C/CC1=C(C)C(=O)C2=CC=CC=C2C1=O
- a 2-demethylmenaquinone (MNXM11333; metacycM:Demethylmenaquinones), C15H13O2*, charge 0, SMILES [*]C/C(C)=C/CC1=CC(=O)C2=CC=CC=C2C1=O
- S-adenosyl-L-methionine (MNXM1363767; chebi:59789), C15H23N6O5S, charge 1, SMILES C[S+](CC[C@H]([NH3+])C(=O)[O-])C[C@H]1O[C@@H](N2C=NC3=C2N=CN=C3N)[C@H](O)[C@@H]1O
EC numbers: 2.1.1; 2.1.1.163 (demethylmenaquinone methyltransferase)

The same reaction in each source database:
- MetaCyc RXN-10881: S-adenosyl-L-methionine + a 2-demethylmenaquinone => a menaquinone + S-adenosyl-L-homocysteine + H+
- ModelSEED rxn21179 (2-demethylmenaquinone methyltransferase; 2-heptaprenyl-1,4-naphthoquinone methyltransferase; RXN-11046.c; S-adenosyl-L-methione-DMK methyltransferase; S-adenosyl-L-methione:2-demethylmenaquinone methyltransferase; S-adenosyl-L-methione:demethylmenaquinone methyltransferase; demethylmenaquinone C-methylase; demethylmenaquinone methyltransferase): S-Adenosyl-L-methionine + Demethylmenaquinones = S-Adenosyl-homocysteine + H+ + Menaquinones
